FCR1 regulon
Candida albicans SC5314, YEASTRACT+

Systematic name: C3_06850W_A
Product: Fcr1p
Targets: 1 genes: 0 with DNA binding evidence, 1 with expression evidence, 0 with both
Sign: positive means that the factor raises the gene's expression

RT-PCR - wt vs TF mutant (indirect evidence; PMID 17202662). Strain SC5314. Condition: YPD + 200 uL fluconazole at 30oC. Genes negatively regulated (1):
CDR1
